tyrphostin AG 1024
Homo sapiens, Comparative Toxicogenomics Database, MeSH C447031

Tyrphostin AG 1024 results in decreased expression of protein:
- AHR, CYP1A1 (PMID 35149128)

Tyrphostin AG 1024 results in decreased phosphorylation of protein:
- AKT1 (PMID 16236484)

Interactions in context:
- tyrphostin AG 1024 inhibits the reaction [P2RY1 protein results in increased phosphorylation of AKT1 protein] (PMID 16236484)
- tyrphostin AG 1024 inhibits the reaction [Gefitinib results in increased expression of BIRC5 protein] (PMID 17473213)
- tyrphostin AG 1024 inhibits the reaction [Methylcholanthrene results in increased expression of CYP1A1 mRNA] (PMID 35149128)
- tyrphostin AG 1024 inhibits the reaction [Methylcholanthrene results in increased expression of CYP1A1 protein] (PMID 35149128)
- tyrphostin AG 1024 inhibits the reaction [Fulvestrant promotes the reaction [ESR1 protein binds to IGF1R protein]] (PMID 19815064)
- tyrphostin AG 1024 inhibits the reaction [Gefitinib results in increased phosphorylation of IGF1R protein] (PMID 17473213)

Effects on cell and tissue processes:
- tyrphostin AG 1024 results in increased apoptotic process, in Lung, Cell Line, Tumor (PMID 17473213)
- tyrphostin AG 1024 affects cell cycle, in Lung, Cell Line, Tumor (PMID 17473213)
- tyrphostin AG 1024 results in decreased cell population proliferation, in Intestines, Muscle, Smooth (PMID 19751734)
